# C1x-C2x:*-*:C2x+C5x-C2x+C2y; C5x-C2y:*-*:C1x+C1y+O5x-C2x+C1y+O2a; O5x-O2a:*-C1a:C5x-C2y
KEGG reaction class RC01994 (atom-type changes at the reaction centre, the different atoms and the matched atoms)

[Substrate-product pairs]
- Neopinone / Thebaine

[Reactions]
- Thebaine + 2-Oxoglutarate + Oxygen <=> Neopinone + Formaldehyde + Succinate + CO2 (R05126)

[Pathways]
- Isoquinoline alkaloid biosynthesis (rn00950)
- Metabolic pathways (rn01100)
- Biosynthesis of secondary metabolites (rn01110)

[Orthologs]
- thebaine 6-O-demethylase [EC:1.14.11.31] (K14976)
